Lipopolysaccharides (part 2 of 2)
organism not stated, Comparative Toxicogenomics Database, MeSH D008070

- [TNF protein co-treated with IL1B protein co-treated with IFNG protein co-treated with Lipopolysaccharides] results in increased expression of IFNGR1 mRNA (PMID 20816778)
- [TNF protein co-treated with IL1B protein co-treated with IFNG protein co-treated with Lipopolysaccharides] results in increased expression of IL15 mRNA (PMID 20816778)
- [TNF protein co-treated with IL1B protein co-treated with IFNG protein co-treated with Lipopolysaccharides] results in increased expression of IL1A mRNA (PMID 20816778)
- [TNF protein co-treated with IL1B protein co-treated with IFNG protein co-treated with Lipopolysaccharides] results in increased expression of IL1B mRNA (PMID 20816778)
- [TNF protein co-treated with IL1B protein co-treated with IFNG protein co-treated with Lipopolysaccharides] results in increased expression of IL6 mRNA (PMID 20816778)
- [TNF protein co-treated with IL1B protein co-treated with IFNG protein co-treated with Lipopolysaccharides] results in increased expression of NFKB1 mRNA (PMID 20816778)
- [TNF protein co-treated with IL1B protein co-treated with IFNG protein co-treated with Lipopolysaccharides] results in increased expression of NFKB2 mRNA (PMID 20816778)
- [TNF protein co-treated with IL1B protein co-treated with IFNG protein co-treated with Lipopolysaccharides] results in increased expression of NOD2 mRNA (PMID 20816778)
- [TNF protein co-treated with IL1B protein co-treated with IFNG protein co-treated with Lipopolysaccharides] results in increased expression of NOS2A mRNA (PMID 20816778)
- [TNF protein co-treated with IL1B protein co-treated with IFNG protein co-treated with Lipopolysaccharides] results in increased expression of SOD2 mRNA (PMID 20816778)
- [TNF protein co-treated with IL1B protein co-treated with IFNG protein co-treated with Lipopolysaccharides] results in increased expression of STAT3 mRNA (PMID 20816778)
- [TNF protein co-treated with IL1B protein co-treated with IFNG protein co-treated with Lipopolysaccharides] results in increased expression of TLR4 mRNA (PMID 20816778)
- [TNF protein co-treated with IL1B protein co-treated with IFNG protein co-treated with Lipopolysaccharides] results in increased expression of TNF mRNA (PMID 20816778)
- [TNF protein co-treated with IL1B protein co-treated with IFNG protein co-treated with Lipopolysaccharides] results in increased secretion of IL10 protein (PMID 20816778)
- [TNF protein co-treated with IL1B protein co-treated with IFNG protein co-treated with Lipopolysaccharides] results in increased secretion of IL6 protein (PMID 20816778)
- Troglitazone promotes the reaction [[Lipopolysaccharides co-treated with IFNG protein] results in increased chemical synthesis of Nitric Oxide] (PMID 10205228)
- methyldithiocarbamate inhibits the reaction [Lipopolysaccharides results in increased secretion of [IL12A protein binds to IL12B protein]] (PMID 16321413)
- Cholecalciferol inhibits the reaction [Lipopolysaccharides results in increased expression of IL1B] (PMID 28430709)
- Curcumin analog inhibits the reaction [Lipopolysaccharides results in increased expression of IL1B mRNA] (PMID 19243473)
- Pyrazines inhibits the reaction [Lipopolysaccharides results in increased expression of IL1B mRNA] (PMID 22342441)
- IRF1 protein affects the reaction [Lipopolysaccharides results in increased expression of IL23A mRNA] (PMID 21097874)
- 1-(4-ethoxyphenyl)-3-(4-nitrophenyl)-prop-2-en-1-one inhibits the reaction [Lipopolysaccharides results in increased expression of IL6 protein] (PMID 23499680)
- Curcumin analog inhibits the reaction [Lipopolysaccharides results in increased expression of IL6 mRNA] (PMID 19243473)
- Curcumin analog inhibits the reaction [Lipopolysaccharides results in increased secretion of IL6 protein] (PMID 19243473)
- Progesterone inhibits the reaction [Lipopolysaccharides results in increased secretion of IL6 protein] (PMID 22546503)
- Luteolin inhibits the reaction [Lipopolysaccharides results in increased expression of IRF3 mRNA] (PMID 19426678)
- Lipopolysaccharides promotes the reaction [TLR4 protein binds to LY96 protein] (PMID 21936536)
- phosphatidylinositol dimannoside analog inhibits the reaction [Lipopolysaccharides promotes the reaction [TLR4 protein binds to LY96 protein]] (PMID 21936536)
- [Lipopolysaccharides co-treated with Adenosine Triphosphate] results in increased phosphorylation of MAPK1 protein (PMID 26431797)
- [Lipopolysaccharides co-treated with Adenosine Triphosphate] results in increased phosphorylation of MAPK3 protein (PMID 26431797)
- iberin inhibits the reaction [Lipopolysaccharides promotes the reaction [TLR4 protein binds to MYD88 protein]] (PMID 25294874)
- Lipopolysaccharides promotes the reaction [TLR4 protein binds to MYD88 protein] (PMID 25294874)
- NFKBIA protein affects the reaction [Lipopolysaccharides results in increased activity of [RELA protein binds to NFKB1 protein]] (PMID 15010209)
- NFKBIA protein affects the reaction [Lipopolysaccharides results in increased chemical synthesis of Nitric Oxide] (PMID 15010209)
- NFKBIA protein affects the reaction [Lipopolysaccharides results in increased expression of NOS2] (PMID 15010209)
- alismol inhibits the reaction [Lipopolysaccharides results in increased expression of NOS2] (PMID 10560729)
- alisol F inhibits the reaction [Lipopolysaccharides results in increased expression of NOS2] (PMID 10560729)
- Curcumin analog inhibits the reaction [Lipopolysaccharides results in increased expression of NOS2 mRNA] (PMID 19243473)
- [Lipopolysaccharides binds to and results in increased activity of TLR4 protein] which results in increased expression of NOS2 protein (PMID 17630198)
- mitoquinone inhibits the reaction [manganese chloride promotes the reaction [Lipopolysaccharides results in increased expression of NOS2 protein]] (PMID 15010209)
- Reactive Oxygen Species affects the reaction [manganese chloride promotes the reaction [Lipopolysaccharides results in increased expression of NOS2 protein]] (PMID 15010209)
- Resveratrol inhibits the reaction [Lipopolysaccharides results in increased expression of NOS2 mRNA] (PMID 21612158)
- Curcumin analog inhibits the reaction [Lipopolysaccharides results in increased expression of PTGES mRNA] (PMID 19243473)
- 1-(4-ethoxyphenyl)-3-(4-nitrophenyl)-prop-2-en-1-one inhibits the reaction [Lipopolysaccharides results in increased expression of PTGS2] (PMID 23499680)
- Curcumin analog inhibits the reaction [Lipopolysaccharides results in increased expression of PTGS2 mRNA] (PMID 19243473)
- Curcumin analog inhibits the reaction [Lipopolysaccharides results in increased expression of RELA mRNA] (PMID 19243473)
- [Irinotecan co-treated with Lipopolysaccharides] results in increased phosphorylation of RELA protein (PMID 26431797)
- [Lipopolysaccharides co-treated with Adenosine Triphosphate] results in increased phosphorylation of RELA protein (PMID 26431797)
- 2-(4-morpholinyl)-8-phenyl-4H-1-benzopyran-4-one inhibits the reaction [Lipopolysaccharides results in increased expression of SESN2 protein] (PMID 25637945)
- Wortmannin inhibits the reaction [Lipopolysaccharides results in increased expression of SESN2 protein] (PMID 25637945)
- [Irinotecan co-treated with Lipopolysaccharides] results in increased phosphorylation of STAT1 protein (PMID 26431797)
- [Lipopolysaccharides co-treated with Adenosine Triphosphate] results in increased phosphorylation of STAT1 protein (PMID 26431797)
- iberin inhibits the reaction [Lipopolysaccharides promotes the reaction [TLR4 protein binds to TLR2 protein]] (PMID 25294874)
- iberin inhibits the reaction [Lipopolysaccharides promotes the reaction [TLR6 protein binds to TLR2 protein]] (PMID 25294874)
- Acetylcysteine inhibits the reaction [iberin inhibits the reaction [Lipopolysaccharides results in increased activity of TLR4 protein]] (PMID 25294874)
- Cholecalciferol inhibits the reaction [Lipopolysaccharides results in increased expression of TLR4] (PMID 28430709)
- cynatratoside-C inhibits the reaction [Lipopolysaccharides results in increased expression of TLR4 protein] (PMID 29113806)
- Dithiothreitol inhibits the reaction [iberin inhibits the reaction [Lipopolysaccharides results in increased activity of TLR4 protein]] (PMID 25294874)
- iberin inhibits the reaction [Lipopolysaccharides results in increased activity of TLR4 protein] (PMID 25294874)
- Lipopolysaccharides binds to and results in increased activity of TLR4 protein (PMID 15778123, 17630198, 18824136)
- Quercetin inhibits the reaction [Lipopolysaccharides results in increased activity of TLR4 protein] (PMID 25294874)
- spiraeoside analog inhibits the reaction [Lipopolysaccharides results in increased activity of TLR4 protein] (PMID 25294874)
- 1-(4-ethoxyphenyl)-3-(4-nitrophenyl)-prop-2-en-1-one inhibits the reaction [Lipopolysaccharides results in increased expression of TNF protein] (PMID 23499680)
- Cholecalciferol inhibits the reaction [Lipopolysaccharides results in increased expression of TNF] (PMID 28430709)
- Curcumin analog inhibits the reaction [Lipopolysaccharides results in increased expression of TNF mRNA] (PMID 19243473)
- Curcumin analog inhibits the reaction [Lipopolysaccharides results in increased secretion of TNF protein] (PMID 19243473)
- dehydroxymethylepoxyquinomicin inhibits the reaction [Lipopolysaccharides results in increased expression of TNF] (PMID 21985376)
- Hesperidin inhibits the reaction [Lipopolysaccharides results in increased expression of TNF] (PMID 18720166)
- Lipopolysaccharides promotes the reaction [TNF protein results in increased abundance of Hydrogen Peroxide] (PMID 7534305)
- naringin inhibits the reaction [Lipopolysaccharides results in increased expression of TNF] (PMID 18720166)
- Octreotide inhibits the reaction [Lipopolysaccharides results in increased secretion of TNF protein] (PMID 21692635)
- Pyrazines inhibits the reaction [Lipopolysaccharides results in increased expression of TNF mRNA] (PMID 22342441)
- Resveratrol inhibits the reaction [Lipopolysaccharides results in increased expression of TNF mRNA] (PMID 21612158)
- TNF protein inhibits the reaction [Lipopolysaccharides results in increased secretion of Nitric Oxide] (PMID 7534305)
- Cholecalciferol inhibits the reaction [Lipopolysaccharides results in increased expression of VEGFA] (PMID 28430709)

Effects on cell and tissue processes:
- [[IL1B protein co-treated with TNF protein co-treated with IFNG protein co-treated with Lipopolysaccharides] results in increased expression of NOS2 protein] which results in increased apoptotic DNA fragmentation, in Megakaryocytes, Cell Line (PMID 10828028)
- [1,2-Dihydroxybenzene-3,5-Disulfonic Acid Disodium Salt results in decreased activity of Superoxides] inhibits the reaction [[[[IL1B protein co-treated with TNF protein co-treated with IFNG protein co-treated with Lipopolysaccharides] results in increased expression of NOS2 protein] which results in increased abundance of Nitric Oxide] which results in increased apoptotic process], in Megakaryocytes, Cell Line (PMID 10828028)
- [[IL1B protein co-treated with TNF protein co-treated with IFNG protein co-treated with Lipopolysaccharides] results in increased expression of NOS2 protein] which results in increased apoptotic process, in Megakaryocytes, Cell Line (PMID 10828028)
- THPO protein inhibits the reaction [[[IL1B protein co-treated with TNF protein co-treated with IFNG protein co-treated with Lipopolysaccharides] results in increased expression of NOS2 protein] which results in increased apoptotic process], in Megakaryocytes, Cell Line (PMID 10828028)
- Lipopolysaccharides results in increased astrocyte activation, in Astrocytes (PMID 28430709)
- AG 1879 inhibits the reaction [Lipopolysaccharides results in increased endocytosis], in Lung, Microvessels, Endothelial Cells, Cells, Cultured (PMID 26357463)
- Lipopolysaccharides results in increased endocytosis, in Lung, Microvessels, Endothelial Cells, Cells, Cultured (PMID 26357463)
- methyl-beta-cyclodextrin inhibits the reaction [Lipopolysaccharides results in increased endocytosis], in Lung, Microvessels, Endothelial Cells, Cells, Cultured (PMID 26357463)
- Lipopolysaccharides results in increased eosinophil migration (PMID 21888439)
- SB 239063 inhibits the reaction [Lipopolysaccharides results in increased eosinophil migration] (PMID 21888439)
- [Lipopolysaccharides results in increased positive regulation of oxidoreductase activity] which results in increased indoleamine 2,3-dioxygenase activity (PMID 17430113)
- Lipopolysaccharides results in increased lymphocyte migration, in Lymphocytes (PMID 28477960)
- Toxins, Biological inhibits the reaction [Lipopolysaccharides results in increased lymphocyte migration], in Lymphocytes (PMID 28477960)
- [Lipopolysaccharides co-treated with IFNG protein] results in increased macrophage activation, in Macrophages, Cell Line, Tumor (PMID 11161985)
- [Lipopolysaccharides co-treated with IFNG protein] results in increased macrophage activation, in Peritoneum, Macrophages, Cells, Cultured (PMID 11161985)
- Lipopolysaccharides results in increased membrane lipid catabolic process (PMID 9928448)
- Melatonin inhibits the reaction [Lipopolysaccharides results in increased membrane lipid catabolic process] (PMID 9928448)
- Lipopolysaccharides results in increased neutrophil migration (PMID 21888439)
- Curcumin analog inhibits the reaction [Lipopolysaccharides results in increased positive regulation of inflammatory response], in Macrophages (PMID 28700904)
- Lipopolysaccharides results in increased positive regulation of inflammatory response, in Macrophages (PMID 28700904)
- [Irinotecan co-treated with Lipopolysaccharides] results in increased positive regulation of JNK cascade, in Macrophages (PMID 26431797)
- [Lipopolysaccharides co-treated with Adenosine Triphosphate] results in increased positive regulation of JNK cascade, in Macrophages (PMID 26431797)
- Lipopolysaccharides results in increased positive regulation of oxidoreductase activity (PMID 17430113)
- [Lipopolysaccharides co-treated with Adenosine Triphosphate] results in increased positive regulation of p38MAPK cascade, in Macrophages (PMID 26431797)
- AG 1879 inhibits the reaction [Lipopolysaccharides affects regulation of vascular permeability], in Lung, Microvessels, Endothelial Cells, Cells, Cultured (PMID 26357463)
- Lipopolysaccharides affects regulation of vascular permeability, in Lung, Microvessels, Endothelial Cells, Cells, Cultured (PMID 26357463)
- methyl-beta-cyclodextrin inhibits the reaction [Lipopolysaccharides affects regulation of vascular permeability], in Lung, Microvessels, Endothelial Cells, Cells, Cultured (PMID 26357463)
- Lipopolysaccharides results in increased response to oxidative stress (PMID 9288572)
- Melatonin inhibits the reaction [Lipopolysaccharides results in increased response to oxidative stress] (PMID 9288572)
- ANGPT1 protein inhibits the reaction [Lipopolysaccharides inhibits the reaction [Phenylephrine results in increased vasoconstriction]], in Mesenteric Arteries, Arterioles (PMID 16005988)
